Paper: PMC8781819
Pathway figure: Synthesis and Anti-Hepatoma Activities of U12 Derivatives Arresting G0/G1 Phase and Inducing Apoptosis by PI3K/AKT/mTOR Pathway
